Caption: Proposed endocytic pathway and intracellular metabolism of fusion proteins. (1) Binding of a protein drug to its receptor is considered primary binding. Due to the high presence of endogenous carrier protein (i.e. albumin, Tf) in the blood, binding to the carrier domain is considered secondary binding. (2) The fusion protein will be internalized via RME, where (3) proteins that remain boind to the protein drug receptor will be degraded in the lysosome. (4) The relative strength of binding to the two receptors inside the endosome will determine the impact of each receptor on the plasma half-life of the fusion proteins, where (5) proteins that bind to the carrier protein receptor will be recycled and released from the cell.
Paper: Pharmacokinetics of Recombinant Bifunctional Fusion Proteins. Xiaoying Chen, et al. Expert Opin Drug Metab Toxicol. ;8(5):581-595. PMC3718553, F3
Pathway figure: Proposed endocytic pathway and intracellular metabolism of fusion proteins
